Listeria monocytogenes 10403S: enzymatic reactions outside pathways, EC 4.3

Source: 10403s_RastCyc

Reactions:
- canavaninosuccinate <=> L-canavanine + fumarate (EC 4.3.2.1; RXN-22)
   enzyme: Argininosuccinate lyase (EC 4.3.2.1), encoded by LMRG_01242
